Organism: Homo sapiens

Regulation collected from pathway and interaction resources:
- EFEMP2 (EGF-containing fibulin-like extracellular matrix protein 2) acts on [this gene product] [CellTalkDB, Cellinker, EMBRACE, Fantom5, HPRD, Ramilowski2015, SPIKE, iTALK; PMID 16189514, 16713569]
- KRTAP4-12 (Keratin-associated protein 4-12) acts on [this gene product] [Cellinker, Fantom5, HPRD, Ramilowski2015, SPIKE, iTALK; PMID 16189514, 16713569]
- ABL1 (Tyrosine-protein kinase ABL1) acts on [this gene product] [PhosphoSite, phosphoELM; PMID 14757045]
- SLPI (Antileukoproteinase) acts on [this gene product] [Baccin2019, CellTalkDB, ICELLNET, connectomeDB2020; PMID 19333378]
- Signalling regulators without a cited paper, each acts on [this gene product]: A0A173G4P4 [iPTMnet]; CFAP276, FIRRM [Fantom5, iTALK]
- Phosphorylation at Tyr83 by ABL1 [KEA, phosphoELM; PMID 14757045]
- Phosphorylation at Tyr88 by ABL1 [KEA, phosphoELM; PMID 14757045]
- Binding partners, no direction known: KRTAP6-1 [HuRI, IntAct; PMID 32296183]; PLSCR1 [HPRD, SPIKE; PMID 16189514, 16713569]; TRIP13 [HPRD, HuRI, IntAct, SPIKE; PMID 16189514, 32296183]

Intercellular roles and location: adhesion, cell surface, intracellular, matrix adhesion, plasma membrane, transmembrane, transmembrane predicted

Target: PLSCR4
Identifier: Q9NRQ2
Protein name: Phospholipid scramblase 4